C2: innate immunity interactions
Curated in InnateDB. Organism: Homo sapiens.

C2 physically interacts with C4B (physical interaction). surface plasmon resonance, PMID 11341920; pull down, PMID 10946278; pull down, PMID 11341920
C4B interacts with C2 (physical association). enzyme linked immunosorbent assay, PMID 26608922
Cleavage reaction involving C1S and C2 (cleavage; C1S as enzyme, C2 as enzyme target). protease assay, PMID 2244876; protease assay, PMID 11527969
Cleavage reaction involving MASP1 and C2 (cleavage; MASP1 as enzyme, C2 as enzyme target). protease assay, PMID 11527969
Cleavage reaction involving MASP2 and C2 (cleavage; MASP2 as enzyme, C2 as enzyme target). protease assay, PMID 11527969